1-4-beta-Xylan (cpd21757) in ModelSEED biochemistry

formula C20H32O17R2, charge 0; SMILES *O[C@@H]1OC[C@@H](O[C@@H]2OC[C@@H](O[C@@H]3OC[C@@H](O[C@@H]4OC[C@@H](O*)[C@H](O)[C@H]4O)[C@H](O)[C@H]3O)[C@H](O)[C@H]2O)[C@H](O)[C@H]1O

Synonyms: a (1->4)-beta-D-xylan

MetaCyc 1-4-beta-Xylan

Formed in:
- H2O + Glucuronoxylans <=> 1-4-beta-Xylan + 4-O-methyl-alpha-D-glucuronate (rxn17911, EC 3.2.1.131)
- H2O + Arabinoxylan <=> L-Arabinofuranose + 1-4-beta-Xylan (rxn57258)
- H2O + Acetylxylan <=> Acetate + 1-4-beta-Xylan (rxn60139)
Consumed in:
- 1-4-beta-Xylan <=> 1-4-D-xylooligosaccharides (rxn17994, EC 3.2.1.8)
- 1-4-beta-Xylan + UDP-L-ARABINOSE <=> UDP + Arabinoxylan (rxn25365, EC 2.4.2.-)
- UDPglucuronate + 1-4-beta-Xylan <=> UDP + Glucuronoxylans (rxn25366, EC 2.4.1.-)
- UDP-L-arabinose + 1-4-beta-Xylan <=> UDP + Arabinoxylan (rxn45177)
- H2O + 1-4-beta-Xylan <=> alpha-D-Xylose (rxn60192)